Metabolic profile of human BM HSPCs and their downstream progenitors
Differentiation, ageing and leukaemia alter the metabolic profile of human bone marrow haematopoietic stem and progenitor cells. Maria-Eleni Lalioti, et al. Nat Cell Biol. 2025 Jul 15;27(8). PMC12339397, F1

a, The experimental study design depicting the generated datasets and their respective figure numbers. Created with BioRender.com. b, A schematic summary of the metabolomics results per pathway in human HSPCs and progenitors. Quantification bar plots as mean ± standard deviation show raw intensity values per biological replicate. Paired samples are linked by grey lines. Differentially abundant metabolites are depicted as coloured dots in the scheme. n = 17. P-adjusted value after paired two-sided Student’s t-test or Wilcoxon test is shown. NS, not significant; ND, not detected. c, GSEA of metabolic pathways on RNA-seq of human HSPCs versus progenitors. n = 4. d, Pathway activity score estimated by decoupleR in HSPCs versus progenitors RNA-seq. Differentially activated pathways are shown (P < 0.05). e, A subnetwork representing the COSMOS mechanistic hypothesis of metabolic and transcriptomic regulation of choline pathway, based on HSPCs versus progenitors metabolomics and RNA-seq datasets. Each node represents a gene or metabolite. The border colour depicts the estimated activity by the model. The arrow shape corresponds to the type of regulation based on ground knowledge. The fill colour of elements shows their level of differential expression or abundance in our measured data. P-adjusted value; *P < 0.05, **P < 0.01, ***P < 0.001. In b and c, n indicates the number of biological replicates per condition. For b, ten independent experiments were performed. NAA, N-acetylaspartic acid; α-KG, alpha-ketoglutarate; PEP, 2-phosphoenolpyruvate; GSSG, glutathione disulfide

Possible Homo sapiens genes, matched automatically to the figure's text: CD38, CD34, FIG4, PC, NES, PLD2, SIRT1, STAT3, CHKA, KAT5, NOTCH1, MYC, PRKDC
